Reaction: 3 NADH + 3 O2 + a 3beta-hydroxy-4,4-dimethylsteroid = a 3beta-hydroxy-4alpha-methylsteroid-4beta-carboxylate + 3 NAD(+) + 4 H2O
Not balanced or not checked.

The same reaction in each source database:
- MetaCyc: a 3beta-hydroxy-4,4-dimethylsteroid + 3 dioxygen + 3 NADH + 2 H+ => a 3beta-hydroxy-4alpha-methylsteroid-4beta-carboxylate + 3 NAD+ + 4 H2O
- Rhea: a 3beta-hydroxy-4,4-dimethylsteroid + 3 NADH + 3 O2 + 2 H(+) = a 3beta-hydroxy-4alpha-methylsteroid-4beta-carboxylate + 3 NAD(+) + 4 H2O

Names: 4beta-methylsterol monooxygenase
EC numbers: 1.14.13.246 (4beta-methylsterol monooxygenase)
Source identifiers: MetaCyc RXN-20105, Rhea 60048
MetaNetX MNXR171429
